thioredoxin:protein disulfide reductase
Rhea reaction RHEA:20732

Enzyme classification: EC 1.8.4.16, thioredoxin:protein disulfide reductase
Equation: [protein]-dithiol + [thioredoxin]-disulfide = [protein]-disulfide + [thioredoxin]-dithiol
Left side:
- [protein]-dithiol: GENERIC:10594; reactive part L-cysteine residue (CHEBI:29950, position C1); reactive part L-cysteine residue (CHEBI:29950, position C2)
- [thioredoxin]-disulfide: GENERIC:10700; reactive part L-cystine residue (CHEBI:50058, position n/n+3)
Right side:
- [protein]-disulfide: GENERIC:10593; reactive part L-cystine residue (CHEBI:50058)
- [thioredoxin]-dithiol: GENERIC:10698; reactive part L-cysteine residue (CHEBI:29950, position n); reactive part L-cysteine residue (CHEBI:29950, position n+3)
Reaction SMILES (left to right): *N[C@@H](CS)C(*)=O.*N[C@@H](CS)C(*)=O.*N[C@@H](CSSC[C@H](N*)C(*)=O)C(*)=O>>*N[C@@H](CSSC[C@H](N*)C(*)=O)C(*)=O.*N[C@@H](CS)C(*)=O.*N[C@@H](CS)C(*)=O
Status: approved, chemically balanced.
Cross-references: MetaCyc RXN-24006
Comment: Multi-step reaction: RHEA:61596 and RHEA:61600

Literature: PMID:18571669, PMID:12925743, PMID:7628442, PMID:11114333, PMID:12033924, PMID:10760137
